EC 3.1.4.11: phosphoinositide phospholipase C (BRENDA) (part 5 of 8)
Reaction: 1-phosphatidyl-1D-myo-inositol 4,5-bisphosphate + H2O = 1D-myo-inositol 1,4,5-trisphosphate + diacylglycerol

Hains, M.D.; Wing, M.R.; Maddileti, S.; Siderovski, D.P.; Harden, T.K. G{alpha}12/13- and Rho-dependent activation of phospholipase C-{epsilon} by lysophosphatidic acid and thrombin receptors (2006), Mol. Pharmacol., 69, 2068-2075.
Organisms: Rattus norvegicus
Protein: expression in COS-7 cells
Natural substrates and products: Galpha12712- and Rho-dependent activation of phospholipase C-epsilon by lysophosphatidic acid and thrombin receptors
Names used: phospholipase C-epsilon; PLC-epsilon

Makranz, C.; Cohen, G.; Baron, A.; Levidor, L.; Kodama, T.; Reichert, F.; Rotshenker, S. Phosphatidylinositol 3-kinase, phosphoinositide-specific phospholipase-Cgamma and protein kinase-C signal myelin phagocytosis mediated by complement receptor-3 alone and combined with scavenger receptor-AI/II in macrophages (2004), Neurobiol. Dis., 15, 279-286.
Organisms: Mus musculus
Natural substrates and products: signaling of myelin phagocytosis mediated by complement-receptor-3 alone and by complement-receptor-3 combined with scavenger-receptor-AI/II involves phosphatidylinositol 3-kinase, phosphoinositide-specific phospholipase-Cgamma and protein kinase-C, the cascade phosphatidylinositol 3-kinase -> phosphoinositide-specific phospholipase-Cgamma -> protein kinase-C, and wide range modulation by protein kinase-C
Names used: phosphoinositide-specific phospholipase-Cgamma; PLCgamma

Dwivedi, Y.; Mondal, A.C.; Rizavi, H.S.; Shukla, P.K.; Pandey, G.N. Single and repeated stress-induced modulation of phospholipase C catalytic activity and expression: role in LH behavior (2005), Neuropsychopharmacology, 30, 473-483.
Organisms: Rattus norvegicus
Natural substrates and products: reduction in phospholipase C may be critical in the pathophysiology of depression and other stress-related disorders
Substrates and products: 1-phosphatidyl-1D-myo-inositol 4,5-bisphosphate + H2O -> 1D-myo-inositol 1,4,5-trisphosphate + diacylglycerol
Source tissue: brain cortex (frontal cortex, single inescapable shock reduces PI-PLC activity in the frontal cortex and hippocampus of learned helplessness rats. Repeated inescapable shock not only reduced PI-PLC activity but also selectively decreases the expression of PLCbeta1 and PLCgamma1 isozymes); hippocampus (single inescapable shock reduces PI-PLC activity in the frontal cortex and hippocampus of learned helplessness rats. Repeated inescapable shock not only reduced PI-PLC activity but also selectively decreases the expression of PLCbeta1 and PLCgamma1 isozymes)
Names used: PI-PLC; PLCbeta1; PLCgamma1

Rogel, A.; Bromberg, Y.; Sperling, O.; Zoref-Shani, E. Phospholipase C is involved in the adenosine-activated signal transduction pathway conferring protection against iodoacetic acid-induced injury in primary rat neuronal cultures (2005), Neurosci. Lett., 373, 218-221.
Organisms: Rattus norvegicus
Natural substrates and products: activation of phospholipase C is a vital step in the neuronal protective adenosine-induced signal transduction pathway, conferring protection against iodoacetic acid-induced injury in primary rat neuronal cultures
Substrates and products: 1-phosphatidyl-1D-myo-inositol 4,5-bisphosphate + H2O -> 1D-myo-inositol 1,4,5-trisphosphate + diacylglycerol
Source tissue: cerebral hemisphere

Cai, Y.; Stafford, L.J.; Bryan, B.A.; Mitchell, D.; Liu, M. G-protein-activated phospholipase C-beta, new partners for cell polarity proteins Par3 and Par6 (2005), Oncogene, 24, 4293-4300.
Organisms: Homo sapiens, Rattus norvegicus
Natural substrates and products: interaction of phospholipase C-beta1 with cell polarity Par proteins may serve as a nexus to transduce extracellular signals to transcriptional reguation through G-protein-mediated signaling pathway in cell polarity and cell asymmetric division [Homo sapiens, Rattus norvegicus]
Names used: phospholipase C-beta1 [Rattus norvegicus]; phospholipase C-beta3 [Homo sapiens]

Sorli, S.C.; Bunney, T.D.; Sugden, P.H.; Paterson, H.F.; Katan, M. Signaling properties and expression in normal and tumor tissues of two phospholipase C epsilon splice variants (2005), Oncogene, 24, 90-100.
Organisms: Homo sapiens
Protein: PLCE1 (Q9P212)
Natural substrates and products: regulatory mechanisms controlling expression of PLCepsilon, broadened by diversity introduced by splice variants, could play important role in PLCepsilon regulation in normal and tumor cells
Activators (+): Epidermal growth factor (epidermal growth factor stimulates PI-PLC activity of both splice variants); treatment with 5-aza-2'deoxycytidine, an inhibitor of DNA methylation, results in an expression of PLCepsilon1b in tumor cells; sphingosine 1-phosphate (sphingosine-1-phosphate stimulates PI-PLC activity of both splice variants)
Source tissue: A-431 cell; brain; colon; DU-145 cell; HCT-116 cell; heart; HEK-293A cell; HEK-293T cell (PLC epsilon1b is only expressed in HEK293T cells); HT-29 cell; kidney; liver; lung (PLC epsilon1b is enriched in); PLCepsilon1a can not be detected in SW260 cells and SW480 cells. PLCepsilon can not be detected in LCL cell line, Jurkat cell line, HeLa cell line, A431 cell line, and MCF7 cell line. Splice variants PLC epsilon1a and PLC epsilon1b can not be detected in the peripheral blood leukocyte; NCI-H1299 cell; ovary; pancreas; placenta (PLC epsilon1b is enriched in); prostate; rectum; SAOS-2 cell; skeletal muscle (only PLC epsilon1a, splice variant PLC epsilon1b can not be detected); SKOV-3 cell; small intestine; spleen (PLC epsilon1b is enriched in); testis (only PLC epsilon1a, splice variant PLC epsilon1b can not be detected); thymus (only PLC epsilon1a, splice variant PLC epsilon1b can not be detected)
Cloning: expression in COS or HEK293 cells
Names used: phosphatidylinosite-specific phospholipase C; phospholipase C epsilon; phospholipase Cepsilon; PI-PLC; PLC epsilon; PLC epsilon1a (PLC epsilon splice variant); PLC epsilon1b (PLC epsilon splice variant); PLCepsilon (splice variants PLCepsilon1a and PLCepsilon1b)

Pan, Y.Y.; Wang, X.; Ma, L.G.; Sun, D.Y. Characterization of phosphatidylinositol-specific phospholipase C (PI-PLC) from Lilium daviddi pollen (2005), Plant Cell Physiol., 46, 1657-1665.
Organisms: Lilium davidii
Protein: PLC1 (Q2YGU0), PLC2 (Q2YGU1)
Natural substrates and products: PI-PLC activity might be regulated by a heterotrimeric G protein
Source tissue: pollen (protoplast)
Cloning: expression in Escherichia coli
Names used: phosphatidylinositol-specific phospholipase C1; phosphatidylinositol-specific phospholipase C2; PI-PLC

Repp, A.; Mikami, K.; Mittmann, F.; Hartmann, E. Phosphoinositide-specific phospholipase C is involved in cytokinin and gravity responses in the moss Physcomitrella patens (2004), Plant J., 40, 250-259.
Organisms: Physcomitrium patens
Protein: PpPLC1 (Q766D4)
Natural substrates and products: significant role for PpPLC1 in cytokinin signalling and gravitropism; the enzyme is involved in cytokinin and gravity responses
Source tissue: protonema
Variants: knock-out mutants of PpPLC1, a gene encoding a PI-PLC from the moss Physcomitrella patens. The mutant plc1 appears paler than the wild type, the result of an altered differentiation of chloroplasts and reduced chlorophyll levels compared with wild type filaments. Has a reduced ability to grow negatively gravitropically in the dark. The chloroplasts in plc1 filament cells are smaller and more numerous than in wild type filaments
Names used: phosphatidylinositol-specific phospholipase C; phosphoinositide-specific phospholipase; phosphoinositide-specific phospholipase C; PI-PLC

Wang, Y.; Tomar, A.; George, S.P.; Khurana, S. Obligatory role for phospholipase C-gamma 1 in villin-induced epithelial cell migration (2007), Am. J. Physiol., 292, C1775-C1786.
Organisms: Mus musculus
Protein: Plcg1 (Q62077)
Natural substrates and products: absolute requirement for PLC-gamma1 in villin-induced cell migration
Inhibitors (-): U-73122

Yoon, H.J.; Park, S.W.; Lee, H.B.; Im, S.Y.; Hooper, N.M.; Park, H.S. Release of renal dipeptidase from glycosylphosphatidylinositol anchor by insulin-triggered phospholipase C/intracellular Ca2+ (2007), Arch. Pharm. Res., 30, 608-615.
Organisms: Sus scrofa
Substrates and products: GPI-renal dipeptidase -> ?
Metals and ions: Ca2+
Activators (+): Insulin (in part, may activate GPI-PLC, via phosphatidylinositol-specific phospholipase C/intracellular Ca2+, which may consequently stimulate the release of GPI-renal dipeptidase)
Inhibitors (-): D609 has no effect; U73122 (effectively blocks the effect of insulin on the release of GPI-renal dipeptidase)
Source tissue: kidney; proximal tubule
Names used: GPI-PLC; GPI-specific phospholipase C

Coward, K.; Owen, H.; Tunwell, R.; Swann, K.; Parrington, J. Phospholipid binding properties and functional characterization of a sea urchin phospholipase Cdelta in urchin and mouse eggs (2007), Biochem. Biophys. Res. Commun., 357, 964-970.
Organisms: Strongylocentrotus purpuratus
Natural substrates and products: PLC-dsu is unlikely to be directly involved in the process of egg activation but may play a role in mediating extracellular signals transmitted via the phosphatidylinositol 3'-kinase pathway
Source tissue: egg
Names used: PLC-deltasu

Diaz Anel, A.M. Phospholipase C beta3 is a key component in the Gbetagamma/PKCeta/PKD-mediated regulation of trans-Golgi network to plasma membrane transport (2007), Biochem. J., 406, 157-165.
Organisms: Homo sapiens
Protein: PLCB3 (Q01970)
Natural substrates and products: phospholipase C beta3 is a key component in the Gbetagamma/PKCeta/PKD-mediated regulation of trans-Golgi network to plasma membrane transport
Names used: phospholipase C beta3

Cocco, L.; Faenza, I.; Fiume, R.; Billi, A.M.; Gilmour, R.S.; Manzoli, F.A. Phosphoinositide-specific phospholipase C (PI-PLC) beta 1 and nuclear lipid-dependent signaling (2006), Biochim. Biophys. Acta, 1761, 509-521.
Organisms: Mus musculus, Rattus norvegicus
Protein: Plcb1 (Q9Z1B3) [Mus musculus]; Plcb1 (P10687) [Rattus norvegicus]
Natural substrates and products: overview: role of nuclear PI-PLCbeta1 in cell proliferation and differentiation [Mus musculus, Rattus norvegicus]
Localisation: nucleus [Mus musculus]
Source tissue: C2C12 cell (differentiation of C2C12 myoblasts in response to mitogen withdrrawal and insulin stimulation is characterized by a marked increase in nuclear PI-PLCbeta1) [Mus musculus]; NIH-3T3 cell [Mus musculus]
Names used: phosphoinositide-specific phospholipase C [Mus musculus, Rattus norvegicus]; PI-PLC beta 1 [Mus musculus, Rattus norvegicus]

Yagisawa, H.; Okada, M.; Naito, Y.; Sasaki, K.; Yamaga, M.; Fujii, M. Coordinated intracellular translocation of phosphoinositide-specific phospholipase C-delta with the cell cycle (2006), Biochim. Biophys. Acta, 1761, 522-534.
Organisms: Mus musculus
Protein: Plcd1 (Q8R3B1)
Metals and ions: Ca2+ (an equilibrium between nuclear import and export is shifted by intracellular Ca2+ levels, since PLCdelta1 forms a complex with importin beta1 in the presence of physiological concentrations of Ca2+. the Ca2+-sensing domain is the catalytic core of PLCdelta1)
Localisation: nucleus (PLCdelta1 localizes in the nucleus during the g1/S boundary and the G0 phases of the cell cycle)
Source tissue: NIH-3T3 cell
Names used: phospholipase C-delta-1; PLC-delta-1; PLCdelta1

Lukinovic-Skudar, V.; Matkovic, K.; Banfic, H.; Visnjic, D. Two waves of the nuclear phospholipase C activity in serum-stimulated HL-60 cells during G(1) phase of the cell cycle (2007), Biochim. Biophys. Acta, 1771, 514-521.
Organisms: Homo sapiens
Localisation: nucleus (two waves of nuclear PI-PLCbeta1b activity occur in serum-stimulated cells during G1 phase of the cell cycle)
Source tissue: HL-60 cell
Names used: PI-PLC

Liu, D.; Liang, H.; Chen, C.; Lin, S.; Zhong, W.; Ho, F.; Hou, W.; Lo, J.; Ho, Y.; Lin, P.; Hung, L.; Liang, Y. Switch activation of PI-PLC downstream signals in activated macrophages with wortmannin (2007), Biochim. Biophys. Acta, 1773, 869-879.
Organisms: Mus musculus
Natural substrates and products: inhibition of phosphatidylinositol 3-kinase may go through phosphoinositide-specific phospholipase C pathway leading to increase of expression of the inducible nitric oxide synthase, indicating that phosphatidylinositol 3-kinase and phosphoinositide-specific phospholipase C may counteract to regulate the metabolism of phosphatidylinositol (4,5)-bisphosphate depending on cell types or their conditions
Inhibitors (-): U73122
Source tissue: RAW-264.7 cell
Names used: phosphoinositide-specific phospholipase C; PI-PLC

Bertagnolo, V.; Benedusi, M.; Brugnoli, F.; Lanuti, P.; Marchisio, M.; Querzoli, P.; Capitani, S. Phospholipase C-beta 2 promotes mitosis and migration of human breast cancer-derived cells (2007), Carcinogenesis, 28, 1638-1645.
Organisms: Homo sapiens
Protein: PLCB2 (Q00722)
Natural substrates and products: PLC-beta2 may improve some malignant characteristics of tumor cells, like motility and invasion capability, but it fails to induce tumorigenesis in nontransformed breast-derived cells
Source tissue: MCF-7 cell (compared with the G0/G1 phases of the cell cycle, the cells in S/G2/M phases show high PLC-beta2 expressions that reach the greatest levels during the late mitotic stages. Phospholipase C-beta2 promotes mitosis and migration of human breast cancer-derived cells); MDA-MB-231 cell (compared with the G0/G1 phases of the cell cycle, the cells in S/G2/M phases show high PLC-b2 expressions that reach the greatest levels during the late mitotic stages. Phospholipase C-beta2 promotes mitosis and migration of human breast cancer-derived cells)
Application: medicine (PLC-beta2 may constitute a molecular marker of breast tumor cells able to monitor the progression to invasive cancers and a target for novel therapeutic breast cancer strategies)
Names used: phospholipase C-beta 2; PLC-beta2

Brugnoli, F.; Bavelloni, A.; Benedusi, M.; Capitani, S.; Bertagnolo, V. PLC-beta2 activity on actin-associated polyphosphoinositides promotes migration of differentiating tumoral myeloid precursors (2007), Cell. Signal., 19, 1701-1712.
Organisms: Homo sapiens
Protein: PLCB2 (Q00722)
Source tissue: NB-4 cell (PLC-beta2 may be responsible, by modifying the phosphoinositide pools, for the changes of cytoskeleton architecture that take place during the acquisition of migration capability of differentiating promyelocytes)
Names used: PLC-beta2

Byrne, R.D.; Garnier-Lhomme, M.; Han, K.; Dowicki, M.; Michael, N.; Totty, N.; Zhendre, V.; Cho, A.; Pettitt, T.R.; Wakelam, M.J.; Poccia, D.L.; Larijani, B. PLCgamma is enriched on poly-phosphoinositide-rich vesicles to control nuclear envelope assembly (2007), Cell. Signal., 19, 913-922.
Organisms: Lytechinus pictus, Strongylocentrotus purpuratus
Natural substrates and products: activation of PLCgamma by GTP during initial stages of formation of nuclear envelope provides a mechanism for temporal control of assembly of nuclear envelope [Lytechinus pictus, Strongylocentrotus purpuratus]
Localisation: vesicular fraction [Lytechinus pictus, Strongylocentrotus purpuratus]
Names used: PLCgamma [Lytechinus pictus, Strongylocentrotus purpuratus]

Lefevre, B.; Pesty, A.; Courtot, A.M.; Martins, C.V.; Broca, O.; Denys, A.; Arnault, E.; Poirot, C.; Avazeri, N. The phosphoinositide-phospholipase C (PI-PLC) pathway in the mouse oocyte (2007), Crit. Rev. Eukaryot. Gene Expr., 17, 259-269.
Organisms: Mus musculus
Protein: Plcb1 (Q9Z1B3)
Localisation: cytoplasm (PLCbeta1 is first exclusively localized to the nucleus and then migrates to the cytoplasm when the oocyte is fully grown. During oocyte maturation PLCbeta1 is active in the cytoplasm before it migrates and becomes active in the nucleus just prior to germinal vesicle breakdown); nucleus (PLCbeta1 is first exclusively localized to the nucleus and then migrates to the cytoplasm when the oocyte is fully grown. During oocyte maturation PLCbeta1 is active in the cytoplasm before it migrates and becomes active in the nucleus just prior to germinal vesicle breakdown)
Source tissue: oocyte (PLCbeta1 is first exclusively localized to the nucleus and then migrates to the cytoplasm when the oocyte is fully grown. During oocyte maturation PLCbeta1 is active in the cytoplasm before it migrates and becomes active in the nucleus just prior to germinal vesicle breakdown)
Names used: 1-phosphatidylinositol-4,5-bisphosphate phosphodiesterase beta-1; phosphoinositide phospholipase C; phospholipase C-beta-1; PLC-154; PLC-beta-1; PLC-I; PLCbeta1

Faenza, I.; Ramazzotti, G.; Bavelloni, A.; Fiume, R.; Gaboardi, G.C.; Follo, M.Y.; Gilmour, R.S.; Martelli, A.M.; Ravid, K.; Cocco, L. Inositide-dependent phospholipase C signaling mimics insulin in skeletal muscle differentiation by affecting specific regions of the cyclin D3 promoter (2007), Endocrinology, 148, 1108-1117.
Organisms: Rattus norvegicus
Natural substrates and products: inositide-dependent phospholipase C signaling mimics insulin in skeletal muscle differentiation by affecting specific regions of the cyclin D3 promoter
Source tissue: skeletal muscle
Cloning: transfection of C2C12 cells with expression vectors containing PLC beta1 and with small interfering RNAs from regions of the PLC beta1 gene
Names used: phospholipase C beta1; PLC beta1

Liu, X.; Zhao, Q.; Araki, S.; Zhang, S.; Miao, J. Contrasting effects of phosphatidylinositol- and phosphatidylcholine-specific phospholipase C on apoptosis in cultured endothelial cells (2006), Endothelium, 13, 205-211.
Organisms: Homo sapiens
Natural substrates and products: suppression of Pi-PLC promotes apoptosis of vascular endothelial cells by inhibiting phosphorylation of Akt, elevating P53 expression, and affecting the cell cycle distribution. phosphatidyl-specific phospholipase C and phosphatidylcholine-specific phospholipase C might control the apoptosis by jointly regulating akt phosphorylation, P53 expression and affecting cell cycle in vascular endothelial cells
Inhibitors (-): 48/80 (compound 48/80, oligomeric mixture of condensation products of N-methyl-p-methoxyphenethylamine and formaldehyde)
Source tissue: HUVEC cell
Names used: PI-PLC

Shimizu, T.; Yamaguchi, N.; Okada, S.; Lu, L.; Sasaki, T.; Yokotani, K. Roles of brain phosphatidylinositol-specific phospholipase C and diacylglycerol lipase in centrally administered histamine-induced adrenomedullary outflow in rats (2007), Eur. J. Pharmacol., 571, 138-144.
Organisms: Rattus norvegicus
Protein: male Wistar rats
Inhibitors (-): 1-O-octadecyl-2-O-methyl-sn-glycero-3-phosphorylcholine (histamine-induced elevation of plasma noradrenaline and adrenaline is dose-dependently reduced by ET-18-OCH3); mepacrine (PLA2 inhibitor) and D609 (phosphatidylcholine-specific PLC inhibitor) have no effect. Histamine-induced elevation of plasma noradrenaline and adrenaline is also dose-dependently reduced by RHC-80267 (diacylglycerol lipase inhibitor); U-73122 (histamine-induced elevation of plasma noradrenaline and adrenaline is dose-dependently reduced by U-73122)
Source tissue: blood plasma; brain; brain (involvement of brain phosphatidylinositol-specific phospholipase C in the centrally administered histamine-induced activation of the adrenomedullary outflow in rats)
Names used: phosphatidylinositol-specific phospholipase C

Faenza, I.; Bregoli, L.; Ramazzotti, G.; Gaboardi, G.; Follo, M.Y.; Mongiorgi, S.; Billi, A.M.; Manzoli, L.; Martelli, A.M.; Cocco, L. Nuclear phospholipase C beta1 and cellular differentiation (2008), Front. Biosci., 13, 2452-2463.
Organisms: Homo sapiens, Mus musculus
Protein: PLCB3 (Q01970), PLCB1 (Q9NQ66) [Homo sapiens]; Plcb1 (Q9Z1B3) [Mus musculus]
Natural substrates and products: 1-phosphatidyl-1D-myo-inositol 4,5-bisphosphate + H2O -> 1D-myo-inositol 1,4,5-trisphosphate + diacylglycerol [Homo sapiens]; 1-phosphatidyl-1D-myo-inositol 4,5-bisphosphate + H2O -> 1D-myo-inositol 1,4,5-trisphosphate + diacylglycerol (PI-PLC beta1 could have a role in muscle hypertrophy taking place in human muscular dystrophy) [Homo sapiens]; 1-phosphatidyl-1D-myo-inositol 4,5-bisphosphate + H2O -> 1D-myo-inositol 1,4,5-trisphosphate + diacylglycerol (PI-PLC beta1 is essential in the IGF-1 mitogenic signaling pathway) [Mus musculus]
Substrates and products: 1-phosphatidyl-1D-myo-inositol 4,5-bisphosphate + H2O -> 1D-myo-inositol 1,4,5-trisphosphate + diacylglycerol [Mus musculus]
Localisation: cytoplasm (in C2C12 cells PI-PLC beta3 is both in the nucleus and in the cytoplasm) [Homo sapiens]; nucleus [Homo sapiens]; nucleus (in C2C12 cells PI-PLC beta1 is mainly located at the nucleus. During insulin-induced myoblast differentiation, PI-PLC beta1 is greatly increased at the nuclear level. The nuclear localization of PI-PLC beta1 is essential for induction of differentiation) [Mus musculus]; nucleus (in C2C12 cells PI-PLC beta3 is both in the nucleus and in the cytoplasm. During insulin-induced myoblast differentiation, expression of PI-PLC beta3 in C2C12 cells remains unchanged) [Homo sapiens]
Source tissue: B-16 cell [Mus musculus]; C2C12 cell [Mus musculus]; erythroleukemia cell [Mus musculus]; HL-60 cell [Homo sapiens]; NIH-3T3 cell [Mus musculus]; U-937 cell [Homo sapiens]
Names used: phospholipase C beta1 [Homo sapiens, Mus musculus]; phospholipase C beta3 [Homo sapiens]; PI-PLC [Homo sapiens, Mus musculus]; PI-specific phospholipase C [Homo sapiens, Mus musculus]

Alvarez-Breckenridge, C.A.; Waite, K.A.; Eng, C. PTEN regulates phospholipase D and phospholipase C (2007), Hum. Mol. Genet., 16, 1157-1163.
Organisms: Homo sapiens
Activators (+): beta-estradiol; PTEN (ubiquitously expressed tumor suppressor. PTEN overexpression results in changes in cellular phospholipid levels. Increased PTEN expression in unstimulated MCF-7 breast cancer cells results in a 51% increase in phosphatidic acid, with a decrease in phosphatidylcholine, PTEN activates also phospholipase D (PLD). PTEN induces translocation of PLC-gamma from the cytosol to the membrane)
Localisation: cytosol (PTEN induces translocation of PLC-gamma from the cytosol to the membrane); membrane (PTEN induces translocation of PLC-gamma from the cytosol to the membrane); PLC-gamma remains localized in the cytosolic compartment in the C124S-PTEN and G129E-PTEN cell lines where lipid-phosphatase-inactive PTEN is overexpressed
Source tissue: MCF-7 cell (breast cancer cell line)
Names used: PLC-gamma

He, H.; Genovese, K.J.; Nisbet, D.J.; Kogut, M.H. Involvement of phosphatidylinositol-phospholipase C in immune response to Salmonella lipopolysacharide in chicken macrophage cells (HD11) (2006), Int. Immunopharmacol., 6, 1780-1787.
Organisms: Gallus gallus
Natural substrates and products: phosphatidylinositol-phospholipase C plays a critical role, most likely through activation of protein kinase C pathway, in TLR4 mediated immune responses of avian macrophage cells to lipopolysaccharides
Inhibitors (-): (1 -[6-[[17-beta-3-methoxyestra-1,3,5(10)-trien-17-yl]amino] hexyl]-1H-pyrrole-2,5-dione); edelfosin
Source tissue: HD-11 cell (macrophage cell line)
Names used: PI-PLC

Nomikos, M.; Mulgrew-Nesbitt, A.; Pallavi, P.; Mihalyne, G.; Zaitseva, I.; Swann, K.; Lai, F.A.; Murray, D.; McLaughlin, S. Binding of phosphoinositide-specific phospholipase C-zeta (PLC-zeta) to phospholipid membranes: potential role of an unstructured cluster of basic residues (2007), J. Biol. Chem., 282, 16644-16653.
Organisms: Mus musculus
Localisation: phospholipid membrane (the basic cluster of phospholipase C-zeta could not only anchor the protein to the membrane, but also enhance the local concentration of phosphatidylinositol 4,5-bisphosphate adjacent to the catalytic domain)
Names used: phosphoinositide-specific phospholipase C-zeta; PLC-zeta

Lo Vasco, V.R.; Fabrizi, C.; Artico, M.; Cocco, L.; Billi, A.M.; Fumagalli, L.; Manzoli, F.A. Expression of phosphoinositide-specific phospholipase C isoenzymes in cultured astrocytes (2007), J. Cell. Biochem., 100, 952-959.
Organisms: Rattus norvegicus
Protein: Plcg1 (P10686), Plcb1 (P10687), Plcd1 (P10688), Plcd4 (Q62711), Plcb3 (Q99JE6), Plce1 (Q99P84), Plcb4 (Q9QW07)
Localisation: cytoplasm; cytoplasm (strong activity in cytoplasm of astrocytes, strong activity in cytoplasm of C6 cells); cytoplasm (strong activity in cytoplasm of astrocytes, strong activity in cytoplasma of C6 cells, PI-PLC delta3); cytoplasm (strong activity in cytoplasm of astrocytes, weak activity in cytoplasma of C6 cells); cytoplasm (weak activity in cytoplasm of astrocytes, strong activity in cytoplasm of C6 cells); nucleus; nucleus (very weak activity in nucleus of astrocytes, very weak activity in nucleus of C6 cells); nucleus (weak activity in nucleus of astrocytes, strong activity in nucleus of C6 cells); nucleus (weak activity in nucleus of astrocytes, very weak activity in nucleus of C6 cells); nucleus (weak activity in nucleus of astrocytes, very weak activity in nucleus of C6 cells, PI-PLC delta3)
Source tissue: astrocyte; astrocyte (PI-PLC delta3); C6 glioma cell (astrocytoma); C6 glioma cell (astrocytoma, PI-PLC delta3); no activity astocytes
Names used: PI-PLC beta1; PI-PLC beta3; PI-PLC beta4; PI-PLC delta1; PI-PLC delta3; PI-PLC delta4; PI-PLC epsilon; PI-PLC gamma1

Liu, H.T.; Liu, Y.Y.; Pan, Q.H.; Yang, H.R.; Zhan, J.C.; Huang, W.D. Novel interrelationship between salicylic acid, abscisic acid, and PIP2-specific phospholipase C in heat acclimation-induced thermotolerance in pea leaves (2006), J. Exp. Bot., 57, 3337-3347.
Organisms: Pisum sativum
Protein: plc (O24297) (L. cv. Ningxia)
Source tissue: leaf (phosphatidylinositol-4,5-bisphosphate-specific phospholipase C appears to play a key role in free salicylic acid and abscisic acid-associated reinforcement of thermotolerance resulting from heat acclimation)
Names used: phosphatidylinositol-4,5-bisphosphate-specific phospholipase C; PIP2-PLC; PIP2-specific phospholipase C; PsPLC

Nam, J.H.; Lee, H.; Nguyen, Y.H.; Kang, T.M.; Lee, S.W.; Kim, H.; Kim, S.J.; Earm, Y.E.; Kim, S.J. Mechanosensitive activation of K+ channel via phospholipase C-induced depletion of phosphatidylinositol 4,5-bisphosphate in B lymphocytes (2006), J. Physiol., 582, 977-990.
Organisms: Mus musculus
Inhibitors (-): U73122
Source tissue: B-lymphocyte (mechanosensitive activation of K+ channel via phospholipase C-induced depletion of phosphatidylinositol 4,5-bisphosphate)

Stewart, A.J.; Morgan, K.; Farquharson, C.; Millar, R.P. Phospholipase C-eta enzymes as putative protein kinase C and Ca2+ signalling components in neuronal and neuroendocrine tissues (2007), Neuroendocrinology, 86, 243-248.
Organisms: Chlorocebus aethiops, Homo sapiens, Rattus norvegicus
Natural substrates and products: PLC eta enzyme influences intracellular Ca 2+ dynamics and protein kinase C activation in the brain and neuroendocrine systems as putative mediation of G-protein-coupled receptor regulation likely mediates G-protein-coupled receptor signalling pathways [Homo sapiens, Rattus norvegicus]; PLC eta enzyme influences intracellular Ca 2+ dynamics and protein kinase C activation in the brain and neuroendocrine systems as putative mediation of G-protein-coupled receptor regulationlikely mediates G-protein-coupled receptor signalling pathways [Chlorocebus aethiops]
Substrates and products: 1-phosphatidyl-1D-myo-inositol 4,5-bisphosphate + H2O -> 1D-myo-inositol 1,4,5-trisphosphate + diacylglycerol [Homo sapiens, Rattus norvegicus, Chlorocebus aethiops]
Localisation: membrane [Homo sapiens, Rattus norvegicus, Chlorocebus aethiops]
Source tissue: C6 glioma cell [Rattus norvegicus]; COS-7 cell [Chlorocebus aethiops]; HEK-293 cell [Homo sapiens]
Names used: phospholipase C-eta [Homo sapiens, Rattus norvegicus, Chlorocebus aethiops]

Citro, S.; Malik, S.; Oestreich, E.A.; Radeff-Huang, J.; Kelley, G.G.; Smrcka, A.V.; Brown, J.H. Phospholipase Cepsilon is a nexus for Rho and Rap-mediated G protein-coupled receptor-induced astrocyte proliferation (2007), Proc. Natl. Acad. Sci. USA, 104, 15543-15548.
Organisms: Mus musculus
Protein: Plce1 (Q8K4S1)
Natural substrates and products: PLCepsilon is required for thrombin- but not lysophosphatidic acid-induced sustained ERK activation and DNA synthesis, providing a novel mechanism for G protein-coupled receptor and Rho signaling to cell proliferation. PLCepsilon has a role as a guanine nucleotide exchange factor for Rap1
Source tissue: astrocyte
Names used: phospholipase Cepsilon

Cao, Z.; Zhang, J.; Li, Y.; Xu, X.; Liu, G.; Bhattacharrya, M.K.; Yang, H.; Ren, D. Preparation of polyclonal antibody specific for AtPLC4, an Arabidopsis phosphatidylinositol-specific phospholipase C in rabbits (2007), Protein Expr. Purif., 52, 306-312.
Organisms: Arabidopsis thaliana
Protein: PLC4 (Q944C1) (Columbia ecotype)
Localisation: plasma membrane
Cloning: the first 108 amino acid residues of the N-terminal of AtPLC4, referred to as AtPLC4 N, is expressed as a recombinant protein in Escherichia coli and used as antigen in generating antibody
Names used: AtPLC4

Ho, K.K.; Mann, D.J. Nuclear signaling through phospholipase C and phosphatidylinositol 4,5-bisphosphate (2006), Signal Transduction, 6, 92-100.
Organisms: Homo sapiens, Mus musculus
Protein: Plcd1 (Q8R3B1), Plcb1 (Q9Z1B3) [Mus musculus]
Localisation: nucleus [Homo sapiens, Mus musculus]
Source tissue: HL-60 cell [Homo sapiens]; NIH-3T3 cell (at G1/S boundary of the cell cycle and during quiescence) [Mus musculus]; NIH-3T3 cell (nuclear PLCbeta1 activity is up-regulated two-fold in Swiss 3T3 fibroblasts stimulated with IGF-I) [Mus musculus]
Names used: PLCbeta1 [Mus musculus]; PLCdelta1 [Mus musculus]; PLCgamma [Homo sapiens]

Kim, K.Y.; Bang, S.; Han, S.; Nguyen, Y.H.; Kang, T.M.; Kang, K.W.; Hwang, S.W. TRP-independent inhibition of the phospholipase C pathway by natural sensory ligands (2008), Biochem. Biophys. Res. Commun., 370, 295-300.
Organisms: Homo sapiens
Inhibitors (-): camphor (inhibit the phospholipase C signaling); cinnamaldehyde (inhibit the phospholipase C signaling); menthol (inhibit the phospholipase C signaling); U-73122 (specific PLC inhibitor); U-73343
Source tissue: HEK-293T cell; HeLa cell

Guo, S.; Zhang, X.; Seaton, B.A.; Roberts, M.F. Role of helix B residues in interfacial activation of a bacterial phosphatidylinositol-specific phospholipase C (2008), Biochemistry, 47, 4201-4210.
Organisms: Bacillus thuringiensis
Variants: G48A (single PI-PLC mutant, site-directed mutagenesis); I43A (single PI-PLC mutant, site-directed mutagenesis); I43W (single PI-PLC mutant, site-directed mutagenesis); K44E (single PI-PLC mutant, site-directed mutagenesis); L39A (single PI-PLC mutant, site-directed mutagenesis); P42G (single PI-PLC mutant, site-directed mutagenesis); Q45A (single PI-PLC mutant, site-directed mutagenesis); V46A (single PI-PLC mutant, site-directed mutagenesis); W47A/W242A (mutant is unable to bind to PC)
Subunits: dimer
Cloning: expressed in Escherichia coli BL21-Codonplus (DE3)-RIL cell
Names used: phosphatidylinositol-specific phospholipase C; PI-PLC

Chen, W.; Goldfine, H.; Ananthanarayanan, B.; Cho, W.; Roberts, M. Listeria monocytogenes phosphatidylinositol-specific phospholipase C: Kinetic activation and homing in on different interfaces (2009), Biochemistry, 48, 3578-3592.
Organisms: Listeria monocytogenes
Protein: A0A0H3GCV8
Substrates and products: dibutyrylphosphatidylinositol + H2O -> ?; water-soluble synthetic short-chain phosphatidylinositol and inositol 1,2-(cyclic)-phosphate along with PI/detergent mixed micelles and PI/PC vesicles are used as substrates; phosphatidylinositol + H2O -> diacylglycerol + inositol 1,2-(cyclic)-phosphate
Activators (+): inositol 1,2-(cyclic)-phosphate; activation by amphiphiles occurs with both micellar (phosphatidylinositol dispersed in detergents) and monomeric [dibutroylphosphatidylinositol (diC4PI)] phosphotransferase substrates and inositol 1,2-(cyclic)-phosphate (cIP), the phosphodiesterase substrate
KM: 12.5 mM for phosphatidylinositol (at the lower PI-PLC concentration (3.6 microg/ml)); 100 mM for phosphatidylinositol (at double the enzyme concentration)
Specific activity: measured using 31P NMR spectroscopy, loss of activity with high enzyme concentrations. Specific activity of the enzyme can be enhanced by dilution of the protein or by addition of both zwitterionic and neutral amphiphiles (e.g., diheptanoylphosphatidylcholine or Triton X-100) or 0.1-0.2 M inorganic salts; 0.7 µmol/min/mg (dibutroylphosphatidylinositol as substrate); 1.2 µmol/min/mg (dibutroylphosphatidylinositol as substrate, dihexanoylphosphatidylcholine as amphiphile); 1.2 µmol/min/mg (dibutroylphosphatidylinositol as substrate, KCl 0.075 M); 1.3 µmol/min/mg (phosphatidylinositol as substrate); 1.8 µmol/min/mg (dibutroylphosphatidylinositol as substrate, Triton X-100 as amphiphile); 9 µmol/min/mg (phosphatidylinositol as substrate, 1-palmitoyl-2-oleoylphosphatidylcholine as amphiphile); 10 µmol/min/mg (dibutroylphosphatidylinositol as substrate, dihexanoylphosphatidylcholine as amphiphile, KCl 0.075 M); 11.2 µmol/min/mg (dibutroylphosphatidylinositol as substrate, Triton X-100 as amphiphile, KCl 0.075 M); 32.7 µmol/min/mg (1.6 microg/ml PI-PLC, citraconic anhydride modification 2 (chemical modification with citraconic anhydride changes the positive charges of lysine residues on the protein surface to negative ones)); 54 µmol/min/mg (phosphatidylinositol as substrate, KCl 0.10 M); 60.6 µmol/min/mg (1.6 microg/ml PI-PLC, control); 82.5 µmol/min/mg (1.6 microg/ml PI-PLC, citraconic anhydride modification 1 (chemical modification with citraconic anhydride changes the positive charges of lysine residues on the protein surface to negative ones)); 109 µmol/min/mg (0.2 microg/ml PI-PLC, citraconic anhydride modification 2 (chemical modification with citraconic anhydride changes the positive charges of lysine residues on the protein surface to negative ones)); 127 µmol/min/mg (phosphatidylinositol as substrate, 1-palmitoyl-2-oleoylphosphatidylcholine as amphiphile, (NH4)2SO4 0.10 M); 165 µmol/min/mg (0.2 microg/ml PI-PLC, citraconic anhydride modification 1 (chemical modification with citraconic anhydride changes the positive charges of lysine residues on the protein surface to negative ones)); 274 µmol/min/mg (phosphatidylinositol as substrate, Triton X-100 as amphiphile); 303 µmol/min/mg (0.2 microg/ml PI-PLC, control); 330 µmol/min/mg (phosphatidylinositol as substrate, KCl 0.20 M); 403 µmol/min/mg (0.2 microg/ml PI-PLC, 0.15 M KCl, citraconic anhydride modification 2 (chemical modification with citraconic anhydride changes the positive charges of lysine residues on the protein surface to negative ones)); 511 µmol/min/mg (phosphatidylinositol as substrate, KCl 0.30 M); 534 µmol/min/mg (0.2 microg/ml PI-PLC, citraconic anhydride modification 2 (chemical modification with citraconic anhydride changes the positive charges of lysine residues on the protein surface to negative ones)); 936 µmol/min/mg (phosphatidylinositol as substrate, Triton X-100 as amphiphile, NH4Cl 0.15 M); 990 µmol/min/mg (0.2 microg/ml PI-PLC, 0.15 M KCl, citraconic anhydride modification 1 (chemical modification with citraconic anhydride changes the positive charges of lysine residues on the protein surface to negative ones)); 1030 µmol/min/mg (0.2 microg/ml PI-PLC, 0.15 M KCl, control); 1030 µmol/min/mg (phosphatidylinositol as substrate, Triton X-100 as amphiphile, KCl 0.15 M); 1120 µmol/min/mg (phosphatidylinositol as substrate, Triton X-100 as amphiphile, K2SO4 0.10 M); 1150 µmol/min/mg (0.2 microg/ml PI-PLC, control); 1430 µmol/min/mg (phosphatidylinositol as substrate, Triton X-100 as amphiphile, (NH4)2SO4 0.10 M)
Localisation: extracellular
Variants: F237A (site directed mutagenesis); F237W (point mutation of surface hydrophobic residues); L151A (site directed mutagenesis); L235A (point mutation of surface hydrophobic residues); L51A (point mutation of surface hydrophobic residues); W49A (point mutation of surface hydrophobic residues); W49A/F237A (site directed mutagenesis)
Subunits: monomer (in solution in the absence of detergent)
pH optimum: 7
Cloning: transformed into Escherichia coli ER2566 cells for overexpression
Purification: chitin column and SDS-PAGE
Names used: cyclic phosphodiesterase; phosphatidylinositol-specific phospholipase; phosphodiesterase; PI-PLC; plcA